MNXR199894: UDP-3-O-acyl-N-acetylglucosamine deacetylase

Reaction: UDP-3-O-[(3R)-3-hydroxydodecanoyl]-alpha-D-glucosamine (MNXM1559799) + acetate (MNXM26) = UDP-3-O-[(3R)-3-hydroxydodecanoyl]-N-acetyl-alpha-D-glucosamine (MNXM1559800) + H2O (WATER)
Mass and charge balanced.
Compounds:
- UDP-3-O-[(3R)-3-hydroxydodecanoyl]-alpha-D-glucosamine (MNXM1559799; metacycM:CPD-25704), C27H46N3O18P2, charge -1, SMILES CCCCCCCCC[C@@H](O)CC(=O)O[C@@H]1[C@@H]([NH3+])[C@@H](OP(=O)([O-])OP(=O)([O-])OC[C@H]2O[C@@H](N3C=CC(=O)NC3=O)[C@H](O)[C@@H]2O)O[C@H](CO)[C@H]1O
- acetate (MNXM26; chebi:30089), C2H3O2, charge -1, SMILES CC(=O)[O-]
- UDP-3-O-[(3R)-3-hydroxydodecanoyl]-N-acetyl-alpha-D-glucosamine (MNXM1559800; metacycM:CPD-25705), C29H47N3O19P2, charge -2, SMILES CCCCCCCCC[C@@H](O)CC(=O)O[C@H]1[C@H](O)[C@@H](CO)O[C@H](OP(=O)([O-])OP(=O)([O-])OC[C@H]2O[C@@H](N3C=CC(=O)NC3=O)[C@H](O)[C@@H]2O)[C@@H]1NC(C)=O
- H2O (WATER; mnx:WATER), H2O, charge 0, SMILES [H]O[H]
EC numbers: 3.5.1.108 (UDP-3-O-acyl-N-acetylglucosamine deacetylase)

The same reaction in each source database:
- MetaCyc RXN-23222: UDP-3-O-[(3R)-3-hydroxydodecanoyl]-N-acetyl-alpha-D-glucosamine + H2O => UDP-3-O-[(3R)-3-hydroxydodecanoyl]-alpha-D-glucosamine + acetate
